Reaction: glycoursodeoxycholate [side 1] + H(+) [side 2] + ADP [side 2] + phosphate [side 2] = glycoursodeoxycholate [side 2] + ATP [side 2] + H2O [side 2]
Mass and charge balanced. Transport between compartments.

The same reaction in each source database:
- BiGG: ADP C10H12N5O10P2 [cytosol] + H+ [cytosol] + Phosphate [cytosol] + Glycoursodeoxycholate [extracellular] = ATP C10H12N5O13P3 [cytosol] + H2O H2O [cytosol] + Glycoursodeoxycholate [cytosol]

Names: Transport of Bile Acid, Glycoursodeoxycholate, Active Transport

Source identifiers: BiGG HC02196te
MetaNetX MNXR158092
